MNXR108491: reaction in the MetaNetX namespace

Reaction: (S)-2-methyl-3-oxopropanoate = methylmalonate
Not balanced or not checked.

The same reaction in each source database:
- KEGG R03872: Methylmalonate <=> (S)-Methylmalonate semialdehyde
- ModelSEED rxn39431: Methylmalonate = (S)-Methylmalonate semialdehyde
